Tirapazamine
Rattus norvegicus, Comparative Toxicogenomics Database, MeSH D000077704

Interactions in context:
- CAT protein inhibits the reaction [CYP2E1 protein results in increased reduction of Tirapazamine] (PMID 7710944)
- 1-phenylimidazole inhibits the reaction [CYP2E1 protein results in increased reduction of Tirapazamine] (PMID 7710944)
- 2-Propanol inhibits the reaction [CYP2E1 protein results in increased reduction of Tirapazamine] (PMID 7710944)
- caffeic acid inhibits the reaction [CYP2E1 protein results in increased reduction of Tirapazamine] (PMID 7710944)
- CYP2E1 protein results in increased reduction of and results in increased activity of and results in increased susceptibility to Tirapazamine (PMID 7710944)
- Deferoxamine inhibits the reaction [CYP2E1 protein results in increased reduction of Tirapazamine] (PMID 7710944)
- Dicumarol promotes the reaction [CYP2E1 protein results in increased reduction of Tirapazamine] (PMID 7710944)
- Ethanol inhibits the reaction [CYP2E1 protein results in increased reduction of Tirapazamine] (PMID 7710944)
- Isoniazid inhibits the reaction [CYP2E1 protein results in increased reduction of Tirapazamine] (PMID 7710944)
- purpurogallin inhibits the reaction [CYP2E1 protein results in increased reduction of Tirapazamine] (PMID 7710944)
- Quercetin inhibits the reaction [CYP2E1 protein results in increased reduction of Tirapazamine] (PMID 7710944)
- tempol inhibits the reaction [CYP2E1 protein results in increased reduction of Tirapazamine] (PMID 7710944)
